Organism: Homo sapiens
Type: enzyme
Location: Cytoplasmic
General function: Involved in 3',5'-cyclic-nucleotide phosphodiesterase activity
Domains: GMP_PDE_delta (PF05351)

Associated metabolites
Adenosine monophosphate; Cyclic AMP; Cyclic GMP; Guanosine monophosphate; Water

Gene Ontology
Function: hydrolase activity, acting on ester bonds; binding; catalytic activity; hydrolase activity; phosphoric ester hydrolase activity; protein binding; phosphoric diester hydrolase activity; cyclic-nucleotide phosphodiesterase activity; 3',5'-cyclic-nucleotide phosphodiesterase activity
Process: multicellular organismal process; system process; neurological system process; sensory perception; sensory perception of light stimulus; visual perception

References
PMID 15489334, PMID 9570951, PMID 9533031, PMID 9781033, PMID 10518933, PMID 11980706

Protein: Retinal rod rhodopsin-sensitive cGMP 3',5'-cyclic phosphodiesterase subunit delta (gene PDE6D, UniProt O43924, HMDBP00641, locus 2q35-q36); also called GMP-PDE delta, Protein p17